Text mining of the figure suggests these Homo sapiens genes: TH, BCL2, BAX
Text mining of the figure suggests these Mus musculus genes: Th, Bcl2, Bc1, Bax

Caption: Main processes involved in exercise-induced and neurotrophin-mediated increased viability of dopaminergic neurons. Physical activity leads to an increased level of neurotrophins in the brain. This upregulation stimulates anti-apoptotic proteins, mediates clustering and release of synaptic vesicles, activates CREB leading to phosphorylation and activation of TH, increases BH4 level allowing conversion of tyrosine to L-DOPA, activates a pathway that inhibits DAT activity, increases blood flow and angiogenesis, enhances neurogenesis, and reduces inflammation. In summary, all these processes lead to greater survival of dopaminergic neurons and increased level of dopamine. Bcl-2, B-cell lymphoma 2; BH4, tetrahydrobiopterin; CREB, cAMP response-element binding protein; DAT, dopamine transporter; L-DOPA, L-3,4-dihydroxyphenylalanine; TH, tyrosine hydroxylase.
Paper: Exercise-Induced Neuroprotection and Recovery of Motor Function in Animal Models of Parkinson's Disease. Ewelina Palasz, et al. Front Neurol. 2019;10:1143. PMC6838750, F2
Pathway figure: Main processes involved in exercise-induced and neurotrophin-mediated increased viability of dopaminergic neurons
